L-arginine biosynthesis in Anopheles gambiae (African malaria mosquito)

Class: Amino-acid biosynthesis

Sub-pathway: L-arginine from L-ornithine and carbamoyl phosphate
Step 2 of 3: Argininosuccinate synthase, gene AGAP003015, UniProt Q7PR38, EC 6.3.4.5
  L-citrulline + L-aspartate + ATP = 2-(N(omega)-L-arginino)succinate + AMP + diphosphate + H(+) [RHEA:10932]
  Location: Cytoplasm, cytosol
  Evidence for the pathway: by similarity
